MNXR166876: reaction in the MetaNetX namespace

Reaction: a 1,2-diacyl-sn-glycerol + an N-acylsphinganine-(1D-myo-inositol) = a 1,2-diacyl-sn-glycero-3-phospho-(1D-myo-inositol) + an N-acylsphinganine
Not balanced or not checked.
Compounds:
- a 1,2-diacyl-sn-glycerol (MNXM1108364; chebi:17815), C5H6O5*2, charge 0, SMILES [*]C(=O)OC[C@H](CO)OC([*])=O
- an N-acylsphinganine-(1D-myo-inositol) (MNXM97257; chebi:64941), C25H48NO11P*, charge -1, SMILES [*]C(=O)N[C@@H](COP(=O)([O-])O[C@@H]1[C@H](O)[C@H](O)[C@@H](O)[C@H](O)[C@H]1O)[C@H](O)CCCCCCCCCCCCCCC
- a 1,2-diacyl-sn-glycero-3-phospho-(1D-myo-inositol) (MNXM1364165; chebi:57880), C11H16O13P*2, charge -1, SMILES [*]C(=O)OC[C@H](COP(=O)([O-])O[C@@H]1[C@H](O)[C@H](O)[C@@H](O)[C@H](O)[C@H]1O)OC([*])=O
- an N-acylsphinganine (MNXM1364529; chebi:31488), C19H38NO3*, charge 0, SMILES [*]C(=O)N[C@@H](CO)[C@H](O)CCCCCCCCCCCCCCC

The same reaction in each source database:
- Rhea 33475: an N-acylsphinganine + a 1,2-diacyl-sn-glycero-3-phospho-(1D-myo-inositol) = an N-acylsphinganine-(1D-myo-inositol) + a 1,2-diacyl-sn-glycerol
